OptFlux repository model iCyn731: erythro-tetrahydrobiopterin biosynthesis I
Organism: an organism that the file does not name
1 reaction and 1 gene.
The model file names no subsystems; reactions are grouped by the subsystem or pathway that their identifiers have in BiGG, VMH, KEGG or MetaCyc, so a group may be only a fragment of its pathway.

1. rxn11742, EC 1.1.1.153
   2 H+ + 2 NADPH + 6-Pyruvoyltetrahydropterin -> 2 NADP + Tetrahydrobiopterin  (cytosol)
   Genes: Cyan7425_0401